Reaction: 1-octadec-9-enoyl-sn-glycerol 3-phosphate + Triacylglycerol (18:1(9Z)/18:1(11Z)/18:1(11Z)) = 1,2-Diacyl-sn-glycerol (1-(9Z)-octadecenoyl,2-(11Z)-octadecenoyl, 18:1(9Z)/18:1(11Z)) + 1-(9Z)-octadecenoyl,2-(11Z)-octadecenoyl-sn-glycerol 3-phosphate
Not balanced or not checked.

The same reaction in each source database:
- BiGG: 1-octadec-9-enoyl-sn-glycerol 3-phosphate + Triacylglycerol (18:1(9Z)/18:1(11Z)/18:1(11Z)) = 1,2-Diacyl-sn-glycerol (1-(9Z)-octadecenoyl,2-(11Z)-octadecenoyl, 18:1(9Z)/18:1(11Z)) + 1-(9Z)-octadecenoyl,2-(11Z)-octadecenoyl-sn-glycerol 3-phosphate

Names: Phospholipid: diacylglycerol acyltransferase (18:1(11Z))

Source identifiers: BiGG PLDAGAT1819Z18111Z18111Z3
MetaNetX MNXR102950
